Relations of Homo sapiens SLC2A10 in Comparative Toxicogenomics Database, through Pathway Commons

SLC2A10 is affected by (-)-epigallocatechin 3-gallate [PMID 31195006]; 17beta-estradiol [PMID 31614463]; N(alpha)-methyl-L-tryptophan [PMID 31054353]; Resveratrol [PMID 23557933]; S-(1,2-dichlorovinyl)-L-cysteine [PMID 35811015]; aflatoxin B1 [PMID 22100608, 27153756, 30157460]; all-trans-retinoic acid [PMID 23830798]; azathioprine [PMID 22623647]; benzo[a]pyrene [PMID 21632981, 27901495]; bisphenol A [PMID 29275510]; cadmium atom [PMID 35301059]; caffeine [PMID 31195006]; cannabidiol [PMID 31518892]; cyclosporin A [PMID 20106945, 21632981, 25562108, 27989131]; decabromodiphenyl ether [PMID 24834073]; doxorubicin [PMID 29803840]; folic acid [PMID 21867686]; fulvestrant [PMID 31601247]; lipopolysaccharide [PMID 35811015]; quercetin [PMID 21632981]; sunitinib [PMID 31533062]; trichostatin A [PMID 24935251]; urethane [PMID 28818685]; valproic acid [PMID 24935251, 25979313, 28001369, 29154799]; vorinostat [PMID 27188386].
SLC2A10 is affected by zidovudine [PMID 24292225].